HTRA2
Organism: Homo sapiens

Complexes listed under this subunit:
1. HTRA2 x2 [PDB; PDB:7vge, PDB:2pzd]
2. HTRA2 x3, BIRC6 x2 [PDB; PDB:8auk, PDB:8e2k]
3. HT_DM_Cluster346: HTRA2, CRYAA, HTRA4, HTRA3, HTRA1 [Compleat; PMID 22036573]